solasodine
Mus musculus, Comparative Toxicogenomics Database, MeSH C012037

Solasodine results in decreased expression of protein:
- Cldn2 (PMID 37121296)
